Organism: Helicobacter pylori (strain DSM 105292 / G27)

Sub-pathway: (R)-pantoate from 3-methyl-2-oxobutanoate
Step 1 of 2: 3-methyl-2-oxobutanoate hydroxymethyltransferase, gene panB (HPG27_370), UniProt B5ZAF6, EC 2.1.2.11
  (6R)-5,10-methylene-5,6,7,8-tetrahydrofolate + 3-methyl-2-oxobutanoate + H2O = 2-dehydropantoate + (6S)-5,6,7,8-tetrahydrofolate [RHEA:11824]
  Cofactors: Mg(2+)
  Location: Cytoplasm
  Function: Catalyzes the reversible reaction in which hydroxymethyl group from 5,10-methylenetetrahydrofolate is transferred onto alpha-ketoisovalerate to form ketopantoate.
  Evidence for the pathway: by sequence model

Sub-pathway: (R)-pantothenate from (R)-pantoate and beta-alanine
Step 1 of 1: Pantothenate synthetase, gene panC (HPG27_6), UniProt B5Z6E3, EC 6.3.2.1
  (R)-pantoate + beta-alanine + ATP = (R)-pantothenate + AMP + diphosphate + H(+) [RHEA:10912]
  Location: Cytoplasm
  Evidence for the pathway: by sequence model

Pathway: (R)-pantothenate biosynthesis (cofactor biosynthesis) in Helicobacter pylori (strain DSM 105292 / G27).
